Kinetic measurements of one enzymatic reaction
Escherichia coli: 8-oxo-dGTP diphosphatase (EC 3.6.1.55), mutT (P08337). Source: Multiple enzyme activities of Escherichia coli MutT protein for sanitization of DNA and RNA precursor pools (PMID 15850400).
  forward direction; cofactor Mg2+; rate law Michaelis-Menten; recombinant; pH 8, 30 °C; concentration(dADP) 0.0001 to 0.005 M, Vmax/Km(dADP) 0.0105 l g^-1 s^-1, concentration(Mg2+) 0.008 M, Km(dADP) 0.0012 M, Vmax 1.267e-05 mol s^-1 g^-1

Reaction: H2O + dADP <-> Phosphate + dAMP (SABIO-RK)